RPS18A (SGD:S000002858)
Organism: Saccharomyces cerevisiae S288C
Type: Gene Ontology causal activity model

Annotated activities:
- RPS18A acts in cytoplasmic translation [author statement without traceable support: PMID 9559554]
- RPS18A acts in ribosomal subunit export from nucleus [genetic interaction: PMID 16246728]
- RPS18A acts in endonucleolytic cleavage in ITS1 to separate SSU-rRNA from 5.8S rRNA and LSU-rRNA from tricistronic rRNA transcript (SSU-rRNA, 5.8S rRNA, LSU-rRNA) [mutant phenotype: PMID 14627813]
- RPS18A has structural constituent of ribosome [author statement without traceable support: PMID 9559554]
Other statements:
- RPS18A (located in cytoplasm) [high throughput direct assay: PMID 22842922]
- RPS18A (located in mitochondrion) [high throughput direct assay: PMID 14576278]
- RPS18A (part of cytosolic small ribosomal subunit) [author statement without traceable support: PMID 9559554]